Type: protein
Organism: Homo sapiens

Curated causal relations that act on it:
- GNB1 (Guanine nucleotide-binding protein G(I)/G(S)/G(T) subunit beta-1) up-regulates [this protein] (indirect).
  Evidence (PMID 23074268; Homo sapiens): Furthermore, this work suggested that the gbetagamma subunits released upon gi activation activated phospholipase c-gamma (plc-gamma) to produce inositol 3 phosphate (ip3) which would subsequently increase intracellular ca2+ abundance.
- GNB2 (Guanine nucleotide-binding protein G(I)/G(S)/G(T) subunit beta-2) up-regulates [this protein] (indirect).
  Evidence (PMID 23074268; Homo sapiens): Furthermore, this work suggested that the gbetagamma subunits released upon gi activation activated phospholipase c-gamma (plc-gamma) to produce inositol 3 phosphate (ip3) which would subsequently increase intracellular ca2+ abundance.
- PIK3C2A (Phosphatidylinositol 4-phosphate 3-kinase C2 domain-containing subunit alpha) up-regulates [this protein] (indirect).
  Evidence (PMID 9430633; Homo sapiens): Activation of pi 3-kinase causes plc gamma ph domain-mediated membrane targeting and plc gamma activation.
- ALK (ALK tyrosine kinase receptor) up-regulates [this protein] by binding.
  Evidence (PMID 14968112; Homo sapiens, lymphoma cell): Proteins that interact with alk tyrosine kinase play important roles in mediating downstream cellular signals. Previously reported proteins in the alk signal pathway were identified including pi3-k, jak2, jak3, stat3, grb2, irs, and plcgamma1.
- ERBB2 (Receptor tyrosine-protein kinase erbB-2) up-regulates [this protein] by binding.
  Evidence (PMID 1676673; Homo sapiens): Activated egfr binds the sh2 domain of phospholipase c-gamma (plc-gamma), activating plc-gamma-mediated downstream signaling.
- FLT1 (Vascular endothelial growth factor receptor 1) up-regulates [this protein] by binding.
  Evidence (PMID 9398617; Homo sapiens): We conclude that both flt-1 and kdr have the potential to signal through plc gamma via phosphotyrosine residues located in juxta-membrane and carboxyl tail regions
- GIT1 (ARF GTPase-activating protein GIT1) up-regulates [this protein] by binding.
  Evidence (PMID 14523024; Homo sapiens, muscle, smooth muscle): Git1 interaction with plcgamma is required for plcgamma activation based on inhibition of tyrosine phosphorylation
- GNB3 (Guanine nucleotide-binding protein G(I)/G(S)/G(T) subunit beta-3) up-regulates [this protein] by binding.
  Evidence (PMID 23074268; Homo sapiens): Furthermore, this work suggested that the g subunits released upon gi activation activated phospholipase c (plc- ) to produce inositol 3-phosphate (ip3), which would subsequently increase intracellular ca2+ abundance.
- GNG2 (Guanine nucleotide-binding protein G(I)/G(S)/G(O) subunit gamma-2) up-regulates [this protein] by binding.
  Evidence (PMID 23074268; Homo sapiens): Furthermore, this work suggested that the gbetagamma subunits released upon gi activation activated phospholipase c-gamma (plc-gamma) to produce inositol 3 phosphate (ip3) which would subsequently increase intracellular ca2+ abundance.
- GNG3 (Guanine nucleotide-binding protein G(I)/G(S)/G(O) subunit gamma-3) up-regulates [this protein] by binding.
  Evidence (PMID 23074268; Homo sapiens): Furthermore, this work suggested that the gbetagamma subunits released upon gi activation activated phospholipase c-gamma (plc-gamma) to produce inositol 3 phosphate (ip3) which would subsequently increase intracellular ca2+ abundance.
- GNGT1 (Guanine nucleotide-binding protein G(T) subunit gamma-T1) up-regulates [this protein] by binding.
  Evidence (PMID 23074268; Homo sapiens): Furthermore, this work suggested that the gbetagamma subunits released upon gi activation activated phospholipase c-gamma (plc-gamma) to produce inositol 3 phosphate (ip3) which would subsequently increase intracellular ca2+ abundance.
- KDR (Vascular endothelial growth factor receptor 2) up-regulates [this protein] by binding; regulator modified by phosphorylation:Tyr1175.
  Evidence (PMID 16835467; Homo sapiens): (vegfr) phosphorylated y1175 creates a binding site for phospholipase cgamma1 (plc-gamma1)
- LAT (Linker for activation of T-cells family member 1) up-regulates the activity of [this protein] by binding; regulator modified by phosphorylation:Tyr161;Tyr200.
  Evidence (PMID 11368773; Homo sapiens): By substituting these tyrosine residues in LAT with phenylalanine and by utilizing phosphorylated peptides derived from these sites, we mapped the tyrosine residues in LAT required for the direct interaction and activation of Vav, p85/p110alpha and phospholipase Cgamma1 (PLCgamma1). Our results indicate that Tyr(226) and Tyr(191) are required for Vav binding, whereas Tyr(171) and Tyr(132) are necessary for association and activation of phosphoinositide 3-kinase activity and PLCgamma1 respectively.
- NTRK1 (High affinity nerve growth factor receptor) up-regulates [this protein] by binding.
  Evidence (PMID 10708759; Homo sapiens, neuron): Autophosphorylated trka binds directly to plc?, Abl, and shc.
- NTRK3 (NT-3 growth factor receptor) up-regulates [this protein] by binding.
  Evidence (PMID 10235685; Homo sapiens, neuron): Unglycosylated trka core protein is phosphorylated even in the absence of ligand stimulation and displays constitutive kinase activity as well as constitutive interaction with the signaling molecules shc and plc-gamma.
- STOML2 (Stomatin-like protein 2, mitochondrial) up-regulates the activity of [this protein] by binding.
  Evidence (PMID 18641330; Homo sapiens): In these studies, we also found that SLP-2 interacted with Lck, ZAP70, LAT, and PLC-gamma1 during the 30-min period following stimulation in vitro The SLP-2-associated pool of these molecules became phosphorylated/activated in a sequential manner, a profile compatible with their temporal involvement in early TCR signalling.
- TNK1 (Non-receptor tyrosine-protein kinase TNK1) up-regulates the quantity of [this protein] by binding.
  Evidence (PMID 10873601; Homo sapiens): GST-protein precipitations from cell lysates confirmed that GST-PLC-gamma1(SH3) associated with endogenously expressed Tnk1.
- SIRT1 (NAD-dependent protein deacetylase sirtuin-1) up-regulates the activity of [this protein] by deacetylation.
  Evidence (PMID 24870244): The histone acetyltransferase GCN5 (general control non-repressed protein 5) acetylates PGC-1alpha and suppresses its transcriptional activity, whereas sirtuin 1 deacetylates and activates PGC-1alpha.
- BTK (Tyrosine-protein kinase BTK) up-regulates the activity of [this protein] by phosphorylation.
  Evidence (PMID 31431692; Homo sapiens): Then, BTK and ITK are activated by Src kinases and proceed to phosphorylate the lipase PLCgamma2 / PLCgamma1, which cleaves PIP2 in the plasma membrane and generates the secondary messengers IP3 and DAG.
- EGFR (Epidermal growth factor receptor) up-regulates [this protein] by phosphorylation at Tyr783 (EGRNPGFyVEANPMP), Tyr472 (KLAEGSAyEEVPTSM), Tyr1253 (EGSFESRyQQPFEDF), Tyr771 (IGTAEPDyGALYEGR).
  Evidence (PMID 9176240; Homo sapiens): In contrast, egf-induced tyrosine phosphorylation of plc-gamma 1 was rather small, indicating that tyrosine phosphorylation of plc-gamma 1 is not proportional to changes in plc activity. These results suggest that autophosphorylation of theegfr may induce a conformational change of its kinase domain which enhances its kinase activity with exogenous substrates and may induce association with phospholipase c-gamma by increasing its affinity to a domain containing tyr-771.
  Evidence (PMID 1689310; Homo sapiens, brain): We have identified the sites phosphorylated in vitro by epidermal growth factor (egf) receptor kinase in bovine brain phospholipase c-gamma (plc-gamma). They are tyrosine residues 472, 771, 783, and 1254. we propose, therefore, that the phosphorylation of plc-gamma by egf receptor kinase alters its interaction with putative inhibitory proteins and leads to its activation.
- EPHA2 (Ephrin type-A receptor 2) up-regulates the activity of [this protein] by phosphorylation.
  Evidence (PMID 32753469; Homo sapiens): EphA2 activates PLCγ1 in human lung cancer cells. The result here showed that only wild-type EphA2, but not K646M or Y588F mutants, could phosphorylate PLCγ1, demonstrating that PLCγ1 phosphorylation is dependent on the kinase activity of EphA2.
- HCK (Tyrosine-protein kinase HCK) up-regulates the activity of [this protein] by phosphorylation at Tyr1253 (EGSFESRyQQPFEDF), Tyr783 (EGRNPGFyVEANPMP), Tyr771 (IGTAEPDyGALYEGR).
  Evidence (PMID 7682059; in vitro): The phosphorylation of purified phospholipase C-gamma 1 (PLC-gamma 1) and PLC-gamma 2 by src-family-protein tyrosine kinases (PTKs) P56lck, p53/56lyn, p59hck, p59fyn, and p60src was studied in vitro. All five PTKs phosphorylated PLC-gamma 1 and PLC-gamma 2, suggesting that both PLC-gamma isozymes can be phosphorylated in cells by any of the src-family PTKs in response to the activation of cell surface receptors.
- ITK (Tyrosine-protein kinase ITK/TSK) up-regulates [this protein] by phosphorylation.
  Evidence (PMID 20519342; Homo sapiens, T-lymphocyte): In t cells, the predominant tec kinase is itk, which functions downstream of the t-cell receptor to regulate phospholipase c-gamma.
- LYN (Tyrosine-protein kinase Lyn) up-regulates the activity of [this protein] by phosphorylation at Tyr783 (EGRNPGFyVEANPMP), Tyr771 (IGTAEPDyGALYEGR).
  Evidence (PMID 7682059; in vitro): The phosphorylation of purified phospholipase C-gamma 1 (PLC-gamma 1) and PLC-gamma 2 by src-family-protein tyrosine kinases (PTKs) P56lck, p53/56lyn, p59hck, p59fyn, and p60src was studied in vitro. All five PTKs phosphorylated PLC-gamma 1 and PLC-gamma 2, suggesting that both PLC-gamma isozymes can be phosphorylated in cells by any of the src-family PTKs in response to the activation of cell surface receptors.
- NTRK1 (High affinity nerve growth factor receptor) up-regulates [this protein] by phosphorylation.
  Evidence (PMID 8384556; Homo sapiens): The nerve growth factor (ngf) receptor/trk associated with and phosphorylated phospholipase c gamma (plc gamma)
- NTRK2 (BDNF/NT-3 growth factors receptor) up-regulates the activity of [this protein] by phosphorylation.
  Evidence (PMID 20445044; Homo sapiens): Both Shc and PLCgamma1 are phosphorylated by TrkB, thereby initiating Shc/Ras/MAP kinase and PLCgamma1 signaling respectively. We conclude that activation of pY783 PLCgamma1 is due mainly to TrkB activation in these models and that TrkB induced PLCgamma1 signaling promotes limbic epileptogenesis.
- PDGFRA (Platelet-derived growth factor receptor alpha) up-regulates [this protein] by phosphorylation.
  Evidence (PMID 7535778; Homo sapiens): Tyrosine phosphorylation has been shown to increase the enzymatic activity of plc-? / we show that the human pdgf ?- And ?-Receptors differ quantitatively in their abilities to associate with and phosphorylate plc-? And to stimulate inositol phosphate production.
- PDGFRB (Platelet-derived growth factor receptor beta) up-regulates [this protein] by phosphorylation.
  Evidence (PMID 7535778; Homo sapiens): Tyrosine phosphorylation has been shown to increase the enzymatic activity of plc-? / we show that the human pdgf ?- And ?-Receptors differ quantitatively in their abilities to associate with and phosphorylate plc-? And to stimulate inositol phosphate production.
- SRC (Proto-oncogene tyrosine-protein kinase Src) up-regulates the activity of [this protein] by phosphorylation at Tyr783 (EGRNPGFyVEANPMP).
  Evidence (PMID 7682059; in vitro): The phosphorylation of purified phospholipase C-gamma 1 (PLC-gamma 1) and PLC-gamma 2 by src-family-protein tyrosine kinases (PTKs) P56lck, p53/56lyn, p59hck, p59fyn, and p60src was studied in vitro. All five PTKs phosphorylated PLC-gamma 1 and PLC-gamma 2, suggesting that both PLC-gamma isozymes can be phosphorylated in cells by any of the src-family PTKs in response to the activation of cell surface receptors.
- SYK (Tyrosine-protein kinase SYK) up-regulates the activity of [this protein] by phosphorylation at Tyr783 (EGRNPGFyVEANPMP), Tyr771 (IGTAEPDyGALYEGR).
  Evidence (PMID 8657103; Homo sapiens): Syk isolated from antigen receptor-activated B cells phosphorylated PLC-gamma1 on Tyr-771 and the key regulatory residue Tyr-783 in vitro, whereas Lyn from the same B cells phosphorylated PLC-gamma1 only on Tyr-771.
- KAT2A (Histone acetyltransferase KAT2A) down-regulates the activity of [this protein] by acetylation.
  Evidence (PMID 24870244): The histone acetyltransferase GCN5 (general control non-repressed protein 5) acetylates PGC-1alpha and suppresses its transcriptional activity, whereas sirtuin 1 deacetylates and activates PGC-1alpha.
- PTPRF (Receptor-type tyrosine-protein phosphatase F) down-regulates [this protein] by dephosphorylation.
  Evidence (PMID 11121408; Homo sapiens): Here we show that lar reduces the constitutive tyrosine autophosphorylation and kinase activity of ret-men2a but not ret-men2b, accompanying a significant decrease of phosphorylation of phospholipase cgamma, akt, and erk1/2.
- PTPRJ (Receptor-type tyrosine-protein phosphatase eta) down-regulates [this protein] by dephosphorylation.
  Evidence (PMID 11259588; Homo sapiens): Cd148 can dephosphorylate lat and plc?1 In vitro. / plc?1 Undergoes inducible tyrosine phosphorylation following tcr stimulation (46), and this phosphorylation is required to stimulate its catalytic activity
- ABL1 (Tyrosine-protein kinase ABL1) down-regulates the activity of [this protein] by phosphorylation at Tyr1003 (KGKKFLQyNRLQLSR), Tyr771 (IGTAEPDyGALYEGR).
  Evidence (PMID 12652307; Homo sapiens, HEK-293T cell): C-Abl induces Tyr phosphorylation of PLC-γ1 in vivo. These findings demonstrate that c-Abl phosphorylates PLC-γ1 in vivo predominantly at Tyr 771 and Tyr 1003.c-Abl phosphorylation of PLC-γ1 causes downregulation of PLC activity.
- PRKACA (cAMP-dependent protein kinase catalytic subunit alpha) down-regulates [this protein] by phosphorylation at Ser1248 (HGRAREGsFESRYQQ).
  Evidence (PMID 1370476; Homo sapiens, T-lymphocyte, JURKAT cell): The observation that pka also phosphorylates plc-yl on serine 1248 suggests that phosphorylation of this residue may be a common mechanism by which pkc and pka inhibit plc-yl.
- PRKCA (Protein kinase C alpha type) down-regulates [this protein] by phosphorylation at Ser1248 (HGRAREGsFESRYQQ).
  Evidence (PMID 1370476; Homo sapiens, T-lymphocyte, JURKAT cell): The observation that pka also phosphorylates plc-yl on serine 1248 suggests that phosphorylation of this residue may be a common mechanism by which pkc and pka inhibit plc-yl.
- PRKD1 (Serine/threonine-protein kinase D1) down-regulates the activity of [this protein] by phosphorylation at Ser1248 (HGRAREGsFESRYQQ).
  Evidence (PMID 1370476; Homo sapiens, JURKAT cell): Thus, phosphorylation of PLC-gamma 1 by PKC or PKA at serine 1248 may modulate the interaction of PLC-gamma 1 with the protein tyrosine kinase or the protein tyrosine phosphatase; this altered interaction may, at least in part, be responsible for the decreased tyrosine phosphorylation of PLC-gamma 1 seen in PMA- and forskolin-treated Jurkat cells.
- PRKN (E3 ubiquitin-protein ligase parkin) down-regulates the quantity of [this protein] by ubiquitination.
  Evidence (PMID 19663908; Homo sapiens): In order to address the functional role of parkin ubiquitination of PLCgamma1, we investigated PLC activity in human neuroblastoma SH-SY5Y cell lines stably transfected with either WT, or mutant R42P or G328E parkin. WT parkin expression significantly reduced the levels of PLCgamma1 in human neuroblastoma.
- PTPRJ (Receptor-type tyrosine-protein phosphatase eta) acts, with unknown effect, on [this protein] by dephosphorylation.
  Evidence (PMID 11259588; Homo sapiens): Protein tyrosine phosphatase CD148-mediated inhibition of T-cell receptor signal transduction is associated with reduced LAT and phospholipase Cgamma1 phosphorylation

Regulated entity: PLCG1
Identifier: P19174
Protein name: 1-phosphatidylinositol 4,5-bisphosphate phosphodiesterase gamma-1